camalexin biosynthesis (MetaCyc pathway; reactions matched in BKMS-react)

1. N,N-dihydroxy-L-tryptophan = (E)-indol-3-ylacetaldoxime + CO2 + H2O
   enzyme: tryptophan N-monooxygenase (EC 1.14.14.156) [Arabidopsis thaliana CYP79B2, CYP79B3];  (EC SPONTANEOUS)
   note: A heme-thiolate protein (P-450). This enzyme catalyses two successive N-hydroxylations of L-tryptophan, the first steps in the biosynthesis of the both auxin and the indole alkaloid phytoalexin camalexin. The product of the two hydroxylations, N,N-dihydroxy-L-tryptophan, is extremely labile and dehydrates spontaneously.The dehydrated product is then subject to a decarboxylation that produces the oxime. It is still not known whether the decarboxylation is spontaneous or catalysed by the enzyme. The product, (E)-indol-3-ylacetaldoxime, undergoes a spontaneous isomerization to the (Z) form.; natural substrates
   ids: MetaCyc RXN-12063; BRENDA BR49596
2. dehydro(indole-3-yl)acetonitrile + glutathione = (glutathion-S-yl)(1H-indol-3-yl)acetonitrile
   enzyme: glutathione transferase (EC 2.5.1.18) [Homo sapiens GSTT2, GSTA1, GSTA2, GSTA3, GSTA4, GSTA5, GSTK1, GSTM1, GSTM2, GSTM3, GSTM4, GSTM5; Mus musculus Gsta1, Gsta2, Gsta3, Gsta4, Gstk1, Gstm1, Gstm2, Gstm3, Gstm4, Gstm5, Gstm6, Gstm7; Saccharomyces cerevisiae S288C GRX1, GRX2, GTT1, GTT2, GTO1, ECM4, GTO3; Escherichia coli K-12 gstA, gstB, yfcF; Arabidopsis thaliana DHAR1, DHAR2, DHAR3, DHAR4, P42769, GSTF2, GSTF3, GSTF4, GSTF5, GSTF6, GSTF7, GSTF8]
   note: natural substrates
   ids: MetaCyc RXN-11663
3. 2-(cystein-S-yl)-2-(1H-indol-3-yl)-acetonitrile + dioxygen + reduced [NADPH-hemoprotein reductase] = (R)-dihydrocamalexate + hydrogen cyanide + H2O + oxidized [NADPH-hemoprotein reductase] + H+
   enzyme: no enzyme assigned
   note: natural substrates, generic, protein
   ids: MetaCyc RXN-11666
4. L-tryptophan + dioxygen + reduced [NADPH-hemoprotein reductase] = N2-hydroxy-L-tryptophan + oxidized [NADPH-hemoprotein reductase] + H2O + H+
   enzyme: no enzyme assigned
   note: natural substrates, generic, protein
   ids: MetaCyc RXN-12061
5. N2-hydroxy-L-tryptophan + dioxygen + reduced [NADPH-hemoprotein reductase] = N2,N2-dihydroxy-L-tryptophan + oxidized [NADPH-hemoprotein reductase] + H2O
   enzyme:  (EC SPONTANEOUS)
   note: A heme-thiolate protein (P-450). This enzyme catalyses two successive N-hydroxylations of L-tryptophan, the first steps in the biosynthesis of the both auxin and the indole alkaloid phytoalexin camalexin. The product of the two hydroxylations, N,N-dihydroxy-L-tryptophan, is extremely labile and dehydrates spontaneously.The dehydrated product is then subject to a decarboxylation that produces the oxime. It is still not known whether the decarboxylation is spontaneous or catalysed by the enzyme. The product, (E)-indol-3-ylacetaldoxime, undergoes a spontaneous isomerization to the (Z) form.; natural substrates, generic, protein
   ids: MetaCyc RXN-12062
6. (indol-3-yl)acetonitrile + dioxygen + reduced [NADPH-hemoprotein reductase] = 2-hydroxy-2-(1H-indol-3-yl)acetonitrile + H2O + oxidized [NADPH-hemoprotein reductase]
   enzyme: no enzyme assigned
   note: natural substrates, generic, protein
   ids: MetaCyc RXN-19839
7. (R)-dihydrocamalexate + reduced [NADPH-hemoprotein reductase] + dioxygen + H+ = camalexin + CO2 + H2O + oxidized [NADPH-hemoprotein reductase]
   enzyme: no enzyme assigned
   note: natural substrates, generic, protein
   ids: MetaCyc RXN-8275
8. (E)-(indol-3-yl)acetaldehyde oxime = (Z)-indol-3-ylacetaldoxime
   enzyme: no enzyme assigned
   note: natural substrates
   ids: MetaCyc RXN-19840
9. (glutathion-S-yl)(1H-indol-3-yl)acetonitrile + H2O = (L-cysteinylglycin-S-yl)(1H-indol-3-yl)acetonitrile + L-glutamate
   enzyme: glucosinolate gamma-glutamyl hydrolase (EC 3.4.19.16) [Arabidopsis thaliana GGP1, GGP2, GGP3]
   note: natural substrates
   ids: MetaCyc RXN-11664; BRENDA BR52189
10. 2-hydroxy-2-(1H-indol-3-yl)acetonitrile = dehydro(indole-3-yl)acetonitrile + H2O
   enzyme: no enzyme assigned
   note: natural substrates
   ids: MetaCyc RXN-19837
11. (Z)-indol-3-ylacetaldoxime = (indol-3-yl)acetonitrile + H2O
   enzyme: no enzyme assigned
   note: natural substrates
   ids: MetaCyc RXN-19841
12. (L-cysteinylglycin-S-yl)(1H-indol-3-yl)acetonitrile + H2O = 2-(cystein-S-yl)-2-(1H-indol-3-yl)-acetonitrile + glycine
   enzyme: cysteinylglycine-S-conjugate dipeptidase (EC 3.4.13.23) [Homo sapiens LAP3; Mus musculus Lap3]
   note: natural substrates
   ids: MetaCyc RXN-11665
Gene names in square brackets are Swiss-Prot proteins with that EC number.